RGS18 (Homo sapiens): relations recorded in Comparative Toxicogenomics Database

RGS18 is affected by S-(1,2-dichlorovinyl)-L-cysteine [PMID 35811015]; Zinc deficiency [PMID 22171008]; aflatoxin B1 [PMID 30157460]; all-trans-retinoic acid [PMID 33167477]; benzo[a]pyrene [PMID 20064835, 27901495]; benzo[a]pyrene diol epoxide I [PMID 20382639]; cisplatin [PMID 27594783]; lipopolysaccharide [PMID 35811015]; nickel atom [PMID 25583101].